SNU114 (SGD:S000001656)
GO-CAM causal activity model. Organism: Saccharomyces cerevisiae S288C.

Annotated activities:
- SNU114 has GTPase activity [PMID 9233818]
- SNU114 has U5 snRNA binding [PMID 9848662]
- SNU114 acts in spliceosome conformational change to release U4 (or U4atac) and U1 (or U11) [PMID 16540695]
- SNU114 acts in mRNA splicing, via spliceosome [PMID 9233818]
- SNU114 acts in generation of catalytic spliceosome for first transesterification step [PMID 15911574]
- SNU114 acts in spliceosomal tri-snRNP complex assembly [PMID 16540695]
Other statements:
- SNU114 (located in nucleus) [PMID 26928762]
- SNU114 (part of U4/U6 x U5 tri-snRNP complex) [PMID 10449419]
- SNU114 (part of U5 snRNP) [PMID 11720285]